Schematic diagram of cysteine metabolism
Molecular signatures of disulfidptosis: interplay with programmed cell death pathways and therapeutic implications in oncology. Yingchao Liu, et al. Cell Mol Biol Lett. 2025;30(NA). PMC12128263, F4

The schematic diagram of cysteine metabolism. Cystine enters the cell via SLC7 A11 and is then converted to cysteine. Cysteine subsequently participates in the synthesis of GSH, which acts as an antioxidant within the cell and can react with GPX4. When cystine supply is insufficient, the transsulfuration pathway is activated. This pathway involves molecules such as SAH, SAM, and CBS, providing an alternative metabolic route for cysteine production in the cell. Hcy: Homocysteine, SAM: S-adenosyl-methionine, MET: Methionine, SAH: S-adenosyl-homocysteine, Ser: Serine, CTT: Cystathionine, CBS: Cystathionine β-synthase. The graphic was created by Adobe Illustrator

Candidate Homo sapiens genes, from OCR of the figure and alias matching: SLC7A11, SLC3A2, HEY, CBS, GPX4
